CETP: pathway-derived functional interactions
Reactome functional interaction network. Organism: Homo sapiens.

- CETP is acted on by [expression control] ETV4, RARA, RARB, RARG, SP1.
- CETP is functionally linked, without direction, to [same complex, shared input] APOA1.
- CETP is functionally linked, without direction, to [shared input] APOB.
- CETP is inhibited by (-) [inhibition] APOF.